Co-production of farnesol and coenzyme Q10 from metabolically engineered Rhodobacter sphaeroides
Co-production of farnesol and coenzyme Q10 from metabolically engineered Rhodobacter sphaeroides. Xueduan Chen, et al. Microb Cell Fact. 2019;18:98. PMC6544981, F1

Schematic presentation of the strategy for improved co-production of FOH and CoQ10, including introduction of three different exogenous terpene synthase or phosphatase combined with RNAi mediated silencing of gene psy of phytoene synthesis pathway in R. sphaeroides GY-2

Possible Homo sapiens genes, matched automatically to the figure's text: AGO2, IPPK
